S-adenosylmethioninamine biosynthesis in Pseudomonas paraeruginosa (strain DSM 24068 / PA7) (Pseudomonas aeruginosa (strain PA7))

Class: Amine and polyamine biosynthesis

Sub-pathway: S-adenosylmethioninamine from S-adenosyl-L-methionine
Step 1 of 1: S-adenosylmethionine decarboxylase proenzyme, gene speD (PSPA7_0795), UniProt A6UZF5, EC 4.1.1.50
  S-adenosyl-L-methionine + H(+) = S-adenosyl 3-(methylsulfanyl)propylamine + CO2 [RHEA:15981]
  Cofactors: pyruvate
  Function: Catalyzes the decarboxylation of S-adenosylmethionine to S-adenosylmethioninamine (dcAdoMet), the propylamine donor required for the synthesis of the polyamines spermine and spermidine from the diamine putrescine.
  Evidence for the pathway: by sequence model
Step 1 of 1: S-adenosylmethionine decarboxylase proenzyme, gene speH (PSPA7_5494), UniProt A6VCN1, EC 4.1.1.50
  S-adenosyl-L-methionine + H(+) = S-adenosyl 3-(methylsulfanyl)propylamine + CO2 [RHEA:15981]
  Cofactors: pyruvate
  Evidence for the pathway: by sequence model
